Curated chemical-gene interactions, Comparative Toxicogenomics Database
Organism: organism not stated

The compound results in increased expression of mRNA:
- BDNF (PMID 16310970)

The compound results in decreased activity of protein:
- THRB (PMID 20410157)

Compound: decamethrin (MeSH C017180)
